Organism: Homo sapiens

Ligands in cell-cell communication lists:
VWF (von Willebrand factor): listed by Cellinker (via LIANA)

Receptor: COL3A1
Protein name: Collagen alpha-1(III) chain